Butoxycarboxim
KEGG compound C18646

[Properties]
  Formula: C7H14N2O4S
  Exact mass: 222.0674
  Mol weight: 222.26

[Classification]
  Pesticides > Pesticides > Insecticides > Carbamate insecticides

[Cross-references]
  CAS: 34681-23-7
  PubChem: 124489320
  ChEBI: 38470
